Biotransformation rule bt0242: secondary Aliphatic -> secondary Alcohol (EAWAG-BBD)

Aerobic Likelihood: Neutral
EAWAG-BBD Reaction(s):
- Acenaphthalene (C1Cc2cccc3cccc1c23) + O2 + 2H+ + 2e- => 1-Acenaphthalenol (OC1Cc2cccc3cccc1c23) + H2O; catalysed by acenaphthalene monooxygenase (EC 1.14.-.-); reference: Selifonov SA, Chapman PJ, Akkerman SB, Gurst JE, Bortiatynski JM, Nanny MA, Hatcher PG. Appl Environ Microbiol (1998) 64(4): 1447-53.
- 1-Acenaphthalenol (OC1Cc2cccc3cccc1c23) + O2 + 2H+ + 2e- => 1,2-Dihydro-1,2-acenaphthylenediol (OC1C(O)c2cccc3cccc1c23) + H2O; catalysed by 1-acenaphthalenol 2-monooxygenase (EC 1.14.-.-); reference: Selifonov SA, Chapman PJ, Akkerman SB, Gurst JE, Bortiatynski JM, Nanny MA, Hatcher PG. Appl Environ Microbiol (1998) 64(4): 1447-53.
- 1,5-Anhydro-D-mannitol (OC[C@H]1OC[C@@H](O)[C@@H](O)[C@@H]1O) + O2 + 2e- + 2H+ => D-Mannose (OC[C@H]1OC(O)[C@@H](O)[C@@H](O)[C@@H]1O) + H2O; catalysed by 1,5-anhydro-D-mannitol monooxygenase (EC 1.14.-.-); reference: Kuhn A, Yu S, Giffhorn F. Appl Environ Microbiol (2006) 72(2): 1248-57.
- Bisphenol F (Oc1ccc(Cc2ccc(O)cc2)cc1) + O2 + 2H+ + 2e- => Bis(4-hydroxyphenyl) methanol (OC(c1ccc(O)cc1)c1ccc(O)cc1) + H2O; catalysed by bisphenol F monooxygenase (EC 1.14.-.-); reference: Inoue D, Hara S, Kashihara M, Murai Y, Danzl E, Sei K, Tsunoi S, Fujita M, Ike M. Appl Environ Microbiol (2008) 74(2): 352-8.
- bis(4'-Chlorophenyl)acetate (DDA) ([O-]C(=O)C(c1ccc(Cl)cc1)c1ccc(Cl)cc1) => 4,4'-Dichlorobenzophenone (DBP) (Clc1ccc(cc1)C(=O)c1ccc(Cl)cc1); catalysed by no enzyme named; rule bt0051: 2- or 3- substituted Carboxylate to RH + CO2; rule bt0002: secondary Alcohol to Ketone; reference: Matsumura, F., & Benezet, H. (1978). Microbial Degradation of Insecticides. In Ttill, I. R., & Wright, S. R. L., Pesticide Microbiology (p. 640). New York: Academic Press.
- Cyclohexane (C1CCCCC1) + O2 + NAD(P)H + H+ => Cyclohexanol (OC1CCCCC1) + NAD(P)+ + H2O; catalysed by butane monooxygenase (EC 1.14.15.-); reference: Brzostowicz PC, Walters DM, Jackson RE, Halsey KH, Ni H, Rouviere PE. Environ Microbiol (2005) 7(2): 179-90.
- Ethylbenzene + H2O + 2ferricenium+ => (S)-1-Phenylethanol (C[C@@H](O)c1ccccc1) + 2H+ + 2ferrocene; catalysed by ethylbenzene dehydrogenase (EC 1.17.99.2); reference: Kniemeyer O, Heider J. J Biol Chem (2001) 276(24): 21381-6.
- Ethylbenzene + NADH + H+ + O2 => (S)-1-Phenylethanol (C[C@@H](O)c1ccccc1) + NAD+ + H2O; catalysed by naphthalene 1,2-dioxygenase (EC 1.14.12.12); reference: Lee K, Gibson DT. Appl Environ Microbiol (1996) 62(9): 3101-6.
- Fluorene (C1c2ccccc2-c2ccccc12) + 2H+ + 2e- + O2 => 9-Fluorenol (OC1c2ccccc2-c2ccccc12) + H2O; catalysed by fluorene oxygenase (EC 1.14.-.-); reference: Casellas M, Grifoll M, Bayona JM, Solanas AM. Appl Environ Microbiol (1997) 63(3): 819-26.
- Fluorene (C1c2ccccc2-c2ccccc12) + NADH + H+ + O2 => 9-Fluorenol (OC1c2ccccc2-c2ccccc12) + NAD+ + H2O; catalysed by naphthalene 1,2-dioxygenase (EC 1.14.12.12); reference: Resnick SM, Gibson DT. Appl Environ Microbiol (1996) 62(11): 4073-80.
- 1-Ketoacenaphthalene (O=C1Cc2cccc3cccc1c23) + O2 + 2H+ + 2e- => 1-Hydroxy-2-ketoacenaphthene (OC1C(=O)c2cccc3cccc1c23) + H2O; catalysed by 1-ketoacenaphthalene 2-monooxygenase (EC 1.1.-.-); reference: Selifonov SA, Chapman PJ, Akkerman SB, Gurst JE, Bortiatynski JM, Nanny MA, Hatcher PG. Appl Environ Microbiol (1998) 64(4): 1447-53.
- Tetralin (C1CCc2ccccc2C1) + NADH + H+ +  O2 => (R)-1,2,3,4-Tetrahydronaphthol (O[C@@H]1CCCc2ccccc12) + NAD+ + H2O; catalysed by camphor 5-monooxygenase (EC 1.14.15.1); reference: Grayson DA, Tewari YB, Mayhew MP, Vilker VL, Goldberg RN. Arch Biochem Biophys (1996) 332(2): 239-47.
Comments:
This rule handles the hydroxylation of secondary aliphatic carbon atoms that are in a ring, adjacent to a carbon that is sp2 hybridized, or bound to N or O. Esters and amides are blocked from triggering this rule.
Similarities:
bt0073: 2-unsubstituted Cyclic ether --> 2-Hydroxy cyclic ether
bt0267: (+)-Camphor derivative --> 5-exo-Hydroxycamphor derivative
Enzymes whose known reactions match this rule in silico (enviLink): 1-ketoacenaphthalene 2-monooxygenase (EC 1.1.-.-);  (EC 1.14.-.-);  (EC 1.14.12.-); naphthalene 1,2-dioxygenase (EC 1.14.12.12);  (EC 1.14.13.-); epi-isozizaene 5-monooxygenase (EC 1.14.13.106); taxoid 14beta-hydroxylase (EC 1.14.13.146); taxoid 7beta-hydroxylase (EC 1.14.13.147); (+)-sabinene 3-hydroxylase (EC 1.14.13.153); (+)-camphor 6-exo-hydroxylase (EC 1.14.13.161); 13-deoxydaunorubicin hydroxylase (EC 1.14.13.181); 5a,11a-dehydrotetracycline 5-monooxygenase (EC 1.14.13.234); magnesium-protoporphyrin IX monomethyl ester (oxidative) cyclase (EC 1.14.13.81); unspecific monooxygenase (EC 1.14.14.1); 25/26-hydroxycholesterol 7alpha-hydroxylase (EC 1.14.14.29); limonene 6-monooxygenase (EC 1.14.14.51); limonene 3-hydroxylase (EC 1.14.14.99); butane monooxygenase (EC 1.14.15.-); camphor 5-monooxygenase (EC 1.14.15.1);  (EC 1.17.-.-); 4-hydroxy-tetrahydrodipicolinate reductase (EC 1.17.1.8); hydroxysqualene dehydroxylase (EC 1.17.8.1); ethylbenzene dehydrogenase (EC 1.17.99.2).